PathWhiz transport with no transporter recorded (Rattus norvegicus)

PE(18:1(11Z)/20:4(8Z,11Z,14Z,17Z)): Endoplasmic Reticulum Membrane <=> Mitochondrial Inner Membrane
PS(18:1(11Z)/20:5(5Z,8Z,11Z,14Z,17Z)): Endoplasmic Reticulum Membrane => Mitochondrial Inner Membrane
PE(18:1(11Z)/20:5(5Z,8Z,11Z,14Z,17Z)): Endoplasmic Reticulum Membrane <=> Mitochondrial Inner Membrane
PS(18:1(11Z)/22:0): Endoplasmic Reticulum Membrane => Mitochondrial Inner Membrane
PE(18:1(11Z)/22:0): Endoplasmic Reticulum Membrane <=> Mitochondrial Inner Membrane
PS(18:1(11Z)/22:1(13Z)): Endoplasmic Reticulum Membrane => Mitochondrial Inner Membrane
PE(18:1(11Z)/22:1(13Z)): Endoplasmic Reticulum Membrane <=> Mitochondrial Inner Membrane
PS(18:1(11Z)/22:2(13Z,16Z)): Endoplasmic Reticulum Membrane => Mitochondrial Inner Membrane
PE(18:1(11Z)/22:2(13Z,16Z)): Endoplasmic Reticulum Membrane <=> Mitochondrial Inner Membrane
PS(18:1(11Z)/22:4(7Z,10Z,13Z,16Z)): Endoplasmic Reticulum Membrane => Mitochondrial Inner Membrane
PE(18:1(11Z)/22:4(7Z,10Z,13Z,16Z)): Endoplasmic Reticulum Membrane <=> Mitochondrial Inner Membrane
PS(18:1(11Z)/22:5(4Z,7Z,10Z,13Z,16Z)): Endoplasmic Reticulum Membrane => Mitochondrial Inner Membrane
PE(18:1(11Z)/22:5(4Z,7Z,10Z,13Z,16Z)): Endoplasmic Reticulum Membrane <=> Mitochondrial Inner Membrane
PS(18:1(11Z)/22:5(7Z,10Z,13Z,16Z,19Z)): Endoplasmic Reticulum Membrane => Mitochondrial Inner Membrane
PE(18:1(11Z)/22:5(7Z,10Z,13Z,16Z,19Z)): Endoplasmic Reticulum Membrane <=> Mitochondrial Inner Membrane
PS(18:1(11Z)/22:6(4Z,7Z,10Z,13Z,16Z,19Z)): Endoplasmic Reticulum Membrane => Mitochondrial Inner Membrane
PE(18:1(11Z)/22:6(4Z,7Z,10Z,13Z,16Z,19Z)): Endoplasmic Reticulum Membrane <=> Mitochondrial Inner Membrane
PS(18:1(11Z)/24:0): Endoplasmic Reticulum Membrane => Mitochondrial Inner Membrane
PE(18:1(11Z)/24:0): Endoplasmic Reticulum Membrane <=> Mitochondrial Inner Membrane
PS(18:1(11Z)/24:1(15Z)): Endoplasmic Reticulum Membrane => Mitochondrial Inner Membrane
PE(18:1(11Z)/24:1(15Z)): Endoplasmic Reticulum Membrane <=> Mitochondrial Inner Membrane
PS(18:1(9Z)/18:1(9Z)): Endoplasmic Reticulum Membrane => Mitochondrial Inner Membrane
PE(18:1(9Z)/18:1(9Z)): Endoplasmic Reticulum Membrane <=> Mitochondrial Inner Membrane
PS(18:1(9Z)/18:2(9Z,12Z)): Endoplasmic Reticulum Membrane => Mitochondrial Inner Membrane
PE(18:1(9Z)/18:2(9Z,12Z)): Endoplasmic Reticulum Membrane <=> Mitochondrial Inner Membrane
PS(18:1(9Z)/18:3(6Z,9Z,12Z)): Endoplasmic Reticulum Membrane => Mitochondrial Inner Membrane
PE(18:1(9Z)/18:3(6Z,9Z,12Z)): Endoplasmic Reticulum Membrane <=> Mitochondrial Inner Membrane
PS(18:1(9Z)/18:3(9Z,12Z,15Z)): Endoplasmic Reticulum Membrane => Mitochondrial Inner Membrane
PE(18:1(9Z)/18:3(9Z,12Z,15Z)): Endoplasmic Reticulum Membrane <=> Mitochondrial Inner Membrane
PS(18:1(9Z)/18:4(6Z,9Z,12Z,15Z)): Endoplasmic Reticulum Membrane => Mitochondrial Inner Membrane
PE(18:1(9Z)/18:4(6Z,9Z,12Z,15Z)): Endoplasmic Reticulum Membrane <=> Mitochondrial Inner Membrane
PS(18:1(9Z)/20:0): Endoplasmic Reticulum Membrane => Mitochondrial Inner Membrane
PE(18:1(9Z)/20:0): Endoplasmic Reticulum Membrane <=> Mitochondrial Inner Membrane
PS(18:1(9Z)/20:1(11Z)): Endoplasmic Reticulum Membrane => Mitochondrial Inner Membrane
PE(18:1(9Z)/20:1(11Z)): Endoplasmic Reticulum Membrane <=> Mitochondrial Inner Membrane
PS(18:1(9Z)/20:2(11Z,14Z)): Endoplasmic Reticulum Membrane => Mitochondrial Inner Membrane
PE(18:1(9Z)/20:2(11Z,14Z)): Endoplasmic Reticulum Membrane <=> Mitochondrial Inner Membrane
PS(18:1(9Z)/20:3(5Z,8Z,11Z)): Endoplasmic Reticulum Membrane => Mitochondrial Inner Membrane
PE(18:1(9Z)/20:3(5Z,8Z,11Z)): Endoplasmic Reticulum Membrane <=> Mitochondrial Inner Membrane
PS(18:1(9Z)/20:3(8Z,11Z,14Z)): Endoplasmic Reticulum Membrane => Mitochondrial Inner Membrane
PE(18:1(9Z)/20:3(8Z,11Z,14Z)): Endoplasmic Reticulum Membrane <=> Mitochondrial Inner Membrane
PS(18:1(9Z)/20:4(5Z,8Z,11Z,14Z)): Endoplasmic Reticulum Membrane => Mitochondrial Inner Membrane
PE(18:1(9Z)/20:4(5Z,8Z,11Z,14Z)): Endoplasmic Reticulum Membrane <=> Mitochondrial Inner Membrane
PS(18:1(9Z)/20:4(8Z,11Z,14Z,17Z)): Endoplasmic Reticulum Membrane => Mitochondrial Inner Membrane
PE(18:1(9Z)/20:4(8Z,11Z,14Z,17Z)): Endoplasmic Reticulum Membrane <=> Mitochondrial Inner Membrane
PS(18:1(9Z)/20:5(5Z,8Z,11Z,14Z,17Z)): Endoplasmic Reticulum Membrane => Mitochondrial Inner Membrane
PE(18:1(9Z)/20:5(5Z,8Z,11Z,14Z,17Z)): Endoplasmic Reticulum Membrane <=> Mitochondrial Inner Membrane
PS(18:1(9Z)/22:0): Endoplasmic Reticulum Membrane => Mitochondrial Inner Membrane
PE(18:1(9Z)/22:0): Endoplasmic Reticulum Membrane <=> Mitochondrial Inner Membrane
PS(18:1(9Z)/22:1(13Z)): Endoplasmic Reticulum Membrane => Mitochondrial Inner Membrane
PE(18:1(9Z)/22:1(13Z)): Endoplasmic Reticulum Membrane <=> Mitochondrial Inner Membrane
PS(18:1(9Z)/22:2(13Z,16Z)): Endoplasmic Reticulum Membrane => Mitochondrial Inner Membrane
PE(18:1(9Z)/22:2(13Z,16Z)): Endoplasmic Reticulum Membrane <=> Mitochondrial Inner Membrane
PS(18:1(9Z)/22:4(7Z,10Z,13Z,16Z)): Endoplasmic Reticulum Membrane => Mitochondrial Inner Membrane
PE(18:1(9Z)/22:4(7Z,10Z,13Z,16Z)): Endoplasmic Reticulum Membrane <=> Mitochondrial Inner Membrane
PS(18:1(9Z)/22:5(4Z,7Z,10Z,13Z,16Z)): Endoplasmic Reticulum Membrane => Mitochondrial Inner Membrane
PE(18:1(9Z)/22:5(4Z,7Z,10Z,13Z,16Z)): Endoplasmic Reticulum Membrane <=> Mitochondrial Inner Membrane
PS(18:1(9Z)/22:5(7Z,10Z,13Z,16Z,19Z)): Endoplasmic Reticulum Membrane => Mitochondrial Inner Membrane
PE(18:1(9Z)/22:5(7Z,10Z,13Z,16Z,19Z)): Endoplasmic Reticulum Membrane <=> Mitochondrial Inner Membrane
PS(18:1(9Z)/22:6(4Z,7Z,10Z,13Z,16Z,19Z)): Endoplasmic Reticulum Membrane => Mitochondrial Inner Membrane
PE(18:1(9Z)/22:6(4Z,7Z,10Z,13Z,16Z,19Z)): Endoplasmic Reticulum Membrane <=> Mitochondrial Inner Membrane
PS(18:1(9Z)/24:0): Endoplasmic Reticulum Membrane => Mitochondrial Inner Membrane
PE(18:1(9Z)/24:0): Endoplasmic Reticulum Membrane <=> Mitochondrial Inner Membrane
PS(18:1(9Z)/24:1(15Z)): Endoplasmic Reticulum Membrane => Mitochondrial Inner Membrane
PE(18:1(9Z)/24:1(15Z)): Endoplasmic Reticulum Membrane <=> Mitochondrial Inner Membrane
PS(18:2(9Z,12Z)/18:2(9Z,12Z)): Endoplasmic Reticulum Membrane => Mitochondrial Inner Membrane
PE(18:2(9Z,12Z)/18:2(9Z,12Z)): Endoplasmic Reticulum Membrane <=> Mitochondrial Inner Membrane
PS(18:2(9Z,12Z)/18:3(6Z,9Z,12Z)): Endoplasmic Reticulum Membrane => Mitochondrial Inner Membrane
PE(18:2(9Z,12Z)/18:3(6Z,9Z,12Z)): Endoplasmic Reticulum Membrane <=> Mitochondrial Inner Membrane
PS(18:2(9Z,12Z)/18:3(9Z,12Z,15Z)): Endoplasmic Reticulum Membrane => Mitochondrial Inner Membrane
PE(18:2(9Z,12Z)/18:3(9Z,12Z,15Z)): Endoplasmic Reticulum Membrane <=> Mitochondrial Inner Membrane
PS(18:2(9Z,12Z)/18:4(6Z,9Z,12Z,15Z)): Endoplasmic Reticulum Membrane => Mitochondrial Inner Membrane
PE(18:2(9Z,12Z)/18:4(6Z,9Z,12Z,15Z)): Endoplasmic Reticulum Membrane <=> Mitochondrial Inner Membrane
PS(18:2(9Z,12Z)/20:0): Endoplasmic Reticulum Membrane => Mitochondrial Inner Membrane
PE(18:2(9Z,12Z)/20:0): Endoplasmic Reticulum Membrane <=> Mitochondrial Inner Membrane
PS(18:2(9Z,12Z)/20:1(11Z)): Endoplasmic Reticulum Membrane => Mitochondrial Inner Membrane
PE(18:2(9Z,12Z)/20:1(11Z)): Endoplasmic Reticulum Membrane <=> Mitochondrial Inner Membrane
PS(18:2(9Z,12Z)/20:2(11Z,14Z)): Endoplasmic Reticulum Membrane => Mitochondrial Inner Membrane
PE(18:2(9Z,12Z)/20:2(11Z,14Z)): Endoplasmic Reticulum Membrane <=> Mitochondrial Inner Membrane
PS(18:2(9Z,12Z)/20:3(5Z,8Z,11Z)): Endoplasmic Reticulum Membrane => Mitochondrial Inner Membrane
PE(18:2(9Z,12Z)/20:3(5Z,8Z,11Z)): Endoplasmic Reticulum Membrane <=> Mitochondrial Inner Membrane
PS(18:2(9Z,12Z)/20:3(8Z,11Z,14Z)): Endoplasmic Reticulum Membrane => Mitochondrial Inner Membrane
PE(18:2(9Z,12Z)/20:3(8Z,11Z,14Z)): Endoplasmic Reticulum Membrane <=> Mitochondrial Inner Membrane
PS(18:2(9Z,12Z)/20:4(5Z,8Z,11Z,14Z)): Endoplasmic Reticulum Membrane => Mitochondrial Inner Membrane
PE(18:2(9Z,12Z)/20:4(5Z,8Z,11Z,14Z)): Endoplasmic Reticulum Membrane <=> Mitochondrial Inner Membrane
PS(18:2(9Z,12Z)/20:4(8Z,11Z,14Z,17Z)): Endoplasmic Reticulum Membrane => Mitochondrial Inner Membrane
PE(18:2(9Z,12Z)/20:4(8Z,11Z,14Z,17Z)): Endoplasmic Reticulum Membrane <=> Mitochondrial Inner Membrane
PS(18:2(9Z,12Z)/20:5(5Z,8Z,11Z,14Z,17Z)): Endoplasmic Reticulum Membrane => Mitochondrial Inner Membrane
PE(18:2(9Z,12Z)/20:5(5Z,8Z,11Z,14Z,17Z)): Endoplasmic Reticulum Membrane <=> Mitochondrial Inner Membrane
PS(18:2(9Z,12Z)/22:0): Endoplasmic Reticulum Membrane => Mitochondrial Inner Membrane
PE(18:2(9Z,12Z)/22:0): Endoplasmic Reticulum Membrane <=> Mitochondrial Inner Membrane
PS(18:2(9Z,12Z)/22:1(13Z)): Endoplasmic Reticulum Membrane => Mitochondrial Inner Membrane
PE(18:2(9Z,12Z)/22:1(13Z)): Endoplasmic Reticulum Membrane <=> Mitochondrial Inner Membrane
PS(18:2(9Z,12Z)/22:2(13Z,16Z)): Endoplasmic Reticulum Membrane => Mitochondrial Inner Membrane